Metabolism of xenobiotics by cytochrome P450 in Xylella fastidiosa
Subsystem of Oliveira2022 - GSM Model of the Xylella fastidiosa’s_iMS508 (BioModels MODEL2205020002), a genome-scale metabolic model of Xylella fastidiosa. It holds 19 reactions and 1 gene.

1. Benzo[a]pyrene-7,8-diol+Glutathione=>7,8-Dihydro-7-hydroxy-8-S-glutathionyl-benzo[a]pyrene+H2O, EC 2.5.1.18
   Benzo[a]pyrene-7,8-diol + Glutathione → 7,8-Dihydro-7-hydroxy-8-S-glutathionyl-benzo[a]pyrene + H2O  (cytoplasmic)
   Genes: B9J09_RS08670
   KEGG R07084

2. 1,1-Dichloroethyleneepoxide+Glutathione=>2-(S-Glutathionyl)acetylchloride+Hydrochloricacid, EC 2.5.1.18
   1,1-Dichloroethylene epoxide + Glutathione → Hydrochloric acid + 2-(S-Glutathionyl)acetyl chloride  (cytoplasmic)
   Genes: B9J09_RS08670
   KEGG R07092

3. 2-(S-Glutathionyl)acetylchloride+Glutathione=>2-(S-Glutathionyl)acetylglutathione+Hydrochloricacid, EC 2.5.1.18
   Glutathione + 2-(S-Glutathionyl)acetyl chloride → Hydrochloric acid + 2-(S-Glutathionyl)acetyl glutathione  (cytoplasmic)
   Genes: B9J09_RS08670
   KEGG R07094

4. Chloroacetylchloride+Glutathione=>S-(2-Chloroacetyl)glutathione+Hydrochloricacid, EC 2.5.1.18
   Chloroacetyl chloride + Glutathione → S-(2-Chloroacetyl)glutathione + Hydrochloric acid  (cytoplasmic)
   Genes: B9J09_RS08670
   KEGG R07093

5. Bromobenzene-2,3-oxide+Glutathione=>2,3-Dihydro-2-S-glutathionyl-3-hydroxybromobenzene, EC 2.5.1.18
   Bromobenzene-2,3-oxide + Glutathione → 2,3-Dihydro-2-S-glutathionyl-3-hydroxy bromobenzene  (cytoplasmic)
   Genes: B9J09_RS08670
   KEGG R07070

6. (1S,2R)-Naphthalene1,2-oxide+Glutathione=>(1R)-Glutathionyl-(2R)-hydroxy-1,2-dihydronaphthalene, EC 2.5.1.18
   (1S,2R)-Naphthalene 1,2-oxide + Glutathione → (1R)-Glutathionyl-(2R)-hydroxy-1,2-dihydronaphthalene  (cytoplasmic)
   Genes: B9J09_RS08670
   KEGG R07003

7. 1-Nitronaphthalene-5,6-oxide+Glutathione=>1-Nitro-5-hydroxy-6-glutathionyl-5,6-dihydronaphthalene, EC 2.5.1.18
   1-Nitronaphthalene-5,6-oxide + Glutathione → 1-Nitro-5-hydroxy-6-glutathionyl-5,6-dihydronaphthalene  (cytoplasmic)
   Genes: B9J09_RS08670
   KEGG R07025

8. 1-Nitronaphthalene-7,8-oxide+Glutathione=>1-Nitro-7-hydroxy-8-glutathionyl-7,8-dihydronaphthalene, EC 2.5.1.18
   1-Nitronaphthalene-7,8-oxide + Glutathione → 1-Nitro-7-hydroxy-8-glutathionyl-7,8-dihydronaphthalene  (cytoplasmic)
   Genes: B9J09_RS08670
   KEGG R07023

9. Trichloroethene+Glutathione=>S-(1,2-Dichlorovinyl)glutathione+Hydrochloricacid, EC 2.5.1.18
   Trichloroethene + Glutathione → Hydrochloric acid + S-(1,2-Dichlorovinyl)glutathione  (cytoplasmic)
   Genes: B9J09_RS08670
   KEGG R07100

10. 2-Bromoacetaldehyde+Glutathione=>S-(Formylmethyl)glutathione+Hydrobromicacid, EC 2.5.1.18
   2-Bromoacetaldehyde + Glutathione → S-(Formylmethyl)glutathione + Hydrobromic acid  (cytoplasmic)
   Genes: B9J09_RS08670
   KEGG R07116

11. 2,2-Dichloroacetaldehyde+Glutathione=>S-(2,2-Dichloro-1-hydroxy)ethylglutathione, EC 2.5.1.18
   2,2-Dichloroacetaldehyde + Glutathione → S-(2,2-Dichloro-1-hydroxy)ethyl glutathione  (cytoplasmic)
   Genes: B9J09_RS08670
   KEGG R07091

12. Bromobenzene-3,4-oxide+Glutathione=>3,4-Dihydro-3-hydroxy-4-S-glutathionylbromobenzene, EC 2.5.1.18
   Glutathione + Bromobenzene-3,4-oxide → 3,4-Dihydro-3-hydroxy-4-S-glutathionyl bromobenzene  (cytoplasmic)
   Genes: B9J09_RS08670
   KEGG R07069

13. Benzo[a]pyrene-4,5-oxide+Glutathione=>4,5-Dihydro-4-hydroxy-5-S-glutathionyl-benzo[a]pyrene, EC 2.5.1.18
   Benzo[a]pyrene-4,5-oxide + Glutathione → 4,5-Dihydro-4-hydroxy-5-S-glutathionyl-benzo[a]pyrene  (cytoplasmic)
   Genes: B9J09_RS08670
   KEGG R07083

14. 1,2-Dibromoethane+Glutathione+H+=>Glutathioneepisulfoniumion+2Hydrobromicacid, EC 2.5.1.18
   1,2-Dibromoethane + H+ + Glutathione → Glutathione episulfonium ion + 2 Hydrobromic acid  (cytoplasmic)
   Genes: B9J09_RS08670
   KEGG R07113

15. AflatoxinB1-exo-8,9-epoxide+Glutathione<=>AflatoxinB1exo-8,9-epoxide-GSH, EC 2.5.1.18
   Aflatoxin B1-exo-8,9-epoxide + Glutathione ⇌ Aflatoxin B1exo-8,9-epoxide-GSH  (cytoplasmic)
   Genes: B9J09_RS08670
   KEGG R09409

16. 1-Nitronaphthalene-5,6-oxide+Glutathione=>1-Nitro-5-glutathionyl-6-hydroxy-5,6-dihydronaphthalene, EC 2.5.1.18
   1-Nitronaphthalene-5,6-oxide + Glutathione → 1-Nitro-5-glutathionyl-6-hydroxy-5,6-dihydronaphthalene  (cytoplasmic)
   Genes: B9J09_RS08670
   KEGG R07026

17. (1S,2R)-Naphthalene1,2-oxide+Glutathione=>(1S)-Hydroxy-(2S)-glutathionyl-1,2-dihydronaphthalene, EC 2.5.1.18
   (1S,2R)-Naphthalene 1,2-oxide + Glutathione → (1S)-Hydroxy-(2S)-glutathionyl-1,2-dihydronaphthalene  (cytoplasmic)
   Genes: B9J09_RS08670
   KEGG R07004

18. 1-Nitronaphthalene-7,8-oxide+Glutathione=>1-Nitro-7-glutathionyl-8-hydroxy-7,8-dihydronaphthalene, EC 2.5.1.18
   1-Nitronaphthalene-7,8-oxide + Glutathione → 1-Nitro-7-glutathionyl-8-hydroxy-7,8-dihydronaphthalene  (cytoplasmic)
   Genes: B9J09_RS08670
   KEGG R07024

19. (1R,2S)-Naphthalene1,2-oxide+Glutathione=>(1R)-Hydroxy-(2R)-glutathionyl-1,2-dihydronaphthalene, EC 2.5.1.18
   (1R,2S)-Naphthalene 1,2-oxide + Glutathione → (1R)-Hydroxy-(2R)-glutathionyl-1,2-dihydronaphthalene  (cytoplasmic)
   Genes: B9J09_RS08670
   KEGG R07002